Phylloquinone biosynthesis in Picosynechococcus sp. (strain ATCC 27264 / PCC 7002 / PR-6) (Agmenellum quadruplicatum)

Class: Cofactor biosynthesis

Member: 1,4-dihydroxy-2-naphthoyl-CoA hydrolase, gene SYNPCC7002_A1284, UniProt B1XL26, EC 3.1.2.28
  1,4-dihydroxy-2-naphthoyl-CoA + H2O = 1,4-dihydroxy-2-naphthoate + CoA + H(+) [RHEA:26309]
  Function: Catalyzes the hydrolysis of 1,4-dihydroxy-2-naphthoyl-CoA (DHNA-CoA) to 1,4-dihydroxy-2-naphthoate (DHNA), a reaction involved in phylloquinone (vitamin K1) biosynthesis.
  Evidence for the pathway: by sequence model
